Type: synthetic organic

Targets:
1. CysLT1 receptor [CYSLTR1] (antagonist, selective; pIC50 9.0; human; PMID 31811124)
2. CysLT2 receptor [CYSLTR2] (antagonist; pIC50 5.7; human; PMID 31811124)

Ligand: compound 13e [PMID: 31811124]